Equation: a 1-octadecanoyl 2-acyl-glycerolipid + 2 reduced [2Fe-2S]-[ferredoxin] + O2 + 2 H(+) = a 1-[(9Z)-octadecenoyl]-2-acyl-glycerolipid + 2 oxidized [2Fe-2S]-[ferredoxin] + 2 H2O
Left side:
- a 1-octadecanoyl 2-acyl-glycerolipid [1-stearoyl 2-acylglycerolipid]: CHEBI:87007; formula C22H40O5R2, charge 0; SMILES *OC[C@@H](COC(=O)CCCCCCCCCCCCCCCCC)OC(*)=O
- O2 [dioxygen]: CHEBI:15379; formula O2, charge 0; SMILES O=O
- 2 x reduced [2Fe-2S]-[ferredoxin]: GENERIC:10001; reactive part [2Fe-2S](1+) (CHEBI:33738)
- 2 x H(+) [hydron]: CHEBI:15378; formula H, charge 1; SMILES [H+]
Right side:
- a 1-[(9Z)-octadecenoyl]-2-acyl-glycerolipid [1-oleoyl-2-acylglycerolipid]: CHEBI:87008; formula C22H38O5R2, charge 0; SMILES *OC[C@@H](COC(=O)CCCCCCC/C=C\CCCCCCCC)OC(*)=O
- 2 x oxidized [2Fe-2S]-[ferredoxin]: GENERIC:10000; reactive part [2Fe-2S](2+) (CHEBI:33737)
- 2 x H2O [water]: CHEBI:15377; formula H2O, charge 0; SMILES O
Reaction SMILES (left to right): *OC[C@@H](COC(=O)CCCCCCCCCCCCCCCCC)OC(*)=O.S1[Fe]S[Fe+]1.S1[Fe]S[Fe+]1.O=O.[H+].[H+]>>*OC[C@@H](COC(=O)CCCCCCC/C=C\CCCCCCCC)OC(*)=O.S1[Fe+]S[Fe+]1.S1[Fe+]S[Fe+]1.[H]O[H].[H]O[H]
Status: approved, chemically balanced.

Enzymes curated in Swiss-Prot (2 proteins, 2 organisms):
- Anabaena variabilis: desC (Q79F73; physiological direction left-to-right; experimental; PMID:7929259)
- Synechocystis sp. (strain ATCC 27184 / PCC 6803 / Kazusa): desC (Q55406; physiological direction left-to-right; experimental; PMID:7929259, PMID:8419301)

Literature: PMID:12231903, PMID:8419301, PMID:7929259

Enzyme classification: EC 1.14.19.28, sn-1 stearoyl-lipid 9-desaturase
Cross-references: MetaCyc RXN-16387
Rhea entry RHEA:46772.
